RBM4 (RNA binding motif protein 4)
Signalling relations curated in SPIKE. Organism: Homo sapiens.

- Interacts with: CCNA1 (IP) [PMID 16189514]; SMAD5 (IP) [PMID 15231748, 16189514]